MNXR172631: versatile peroxidase

Reaction: Oxidized reactive violet 5 + 2 H2O = Reactive violet 5 + H2O2
Not balanced or not checked.
Compounds:
- Oxidized reactive violet 5 (MNXM1100059; sabiorkM:30698)
- H2O (WATER; mnx:WATER), H2O, charge 0, SMILES [H]O[H]
- Reactive violet 5 (MNXM1100060; sabiorkM:30699)
- H2O2 (MNXM732620; chebi:16240), H2O2, charge 0, SMILES [H]OO[H]
EC numbers: 1.11.1.16 (versatile peroxidase)

The same reaction in each source database:
- SABIO-RK 14808: H2O2 + Reactive violet 5 = 2 H2O + Oxidized reactive violet 5
